Automatic matches of the figure's words to Homo sapiens gene names (unchecked): LIG1, CIT, POLE, POLN, POLK, REV1, PCNA

Caption: A typical CBE intermediate features a U•G mismatch accompanied by a 5’ Cas-induced nick. A) The CBE intermediate can be repaired back to C•G by first re-ligation of the nick through SSBR, followed by the deoxyuridine being processed by BER. B) The CBE intermediate can lead to C•G to T•A outcomes when DNA synthesis occurs across the deoxyuridine, which can be achieved by either the LP-SSBR, ncMMR, or normal DNA replication. The resulting U•A base pair can be resolved into a T•A base pair by BER. C) The CBE intermediate can also result in C•G to non-T•A outcomes, which is mediated by DNA synthesis across abasic sites. Abasic sites are generated by excision of uracil by UNG2. DNA synthesis to replace the nicked strand is then carried out by LP-SSBR or ncMMR. Depending on the pathway involved, either an RPA-coated ssDNA gap or a 5’-flap would form, which are depicted by dashed lines. Replicative polymerases Pol δ and Pol ε stall at abasic sites, leading to a subsequent TLS activation to rescue the stalled DNA synthesis and bypass the lesion. There are three potential downstream routes. (1) REV1 is recruited to PCNA. It can insert a dCMP opposite abasic sites. (2) Alternatively, REV1 can recruit other error-prone polymerases, such as Pol η, Pol ι and Pol κ, to the stalled site. They are capable of incorporating both dCMP and dTMP opposite abasic sites. (3) The REV1-independent pathway depends on the recruitment of error-prone polymerases by monoubiquitylation of PCNA. Ligation of the newly synthesized strand by LIG1 forms an intact abasic site-containing intermediate, which is further processed by APE1 and the rest of the BER machinery. This eventually leads to the formation of C•G to G•C and C•G to A•T outcomes. D) The CBE intermediate can be processed into indels, which we attribute to in situ DSB formation. (1) DSBs can arise from processing of deoxyuridine by UNG2 and APE1 before the re-ligation of the Cas-induced nick. (2) DSBs can also be originated from helicase unwinding of the nicked strand during DNA replication. DSB processing by both NHEJ and MMEJ can lead to indels.
Paper: Base Editors: Expanding the Types of DNA Damage Products Harnessed for Genome Editing. Sifeng Gu, et al. Gene Genome Ed. ;1:100005. PMC8341163, F4
Pathway figure: CBE outcomes in gDNA
